A KEGG ortholog group

## Reactions catalysed
(R)-2-Methylmalate <=> 2-Methylmaleate + H2O (R03896)
2-Methylmaleate + H2O <=> D-erythro-3-Methylmalate (R03898)
alpha-Isopropylmalate <=> 2-Isopropylmaleate + H2O (R03968)
(2R,3S)-3-Isopropylmalate <=> 2-Isopropylmaleate + H2O (R04001)
2-(2'-Methylthio)ethylmalic acid <=> 3-(2'-Methylthio)ethylmalic acid (R08620)
2-(3'-Methylthio)propylmalic acid <=> 3-(3'-Methylthio)propylmalic acid (R08624)
2-(4'-Methylthio)butylmalic acid <=> 3-(4'-Methylthio)butylmalic acid (R08628)
2-(5'-Methylthio)pentylmalic acid <=> 3-(5'-Methylthio)pentylmalic acid (R08634)
2-(6'-Methylthio)hexylmalic acid <=> 3-(6'-Methylthio)hexylmalic acid (R08641)
2-(7'-Methylthio)heptylmalic acid <=> 3-(7'-Methylthio)heptylmalic acid (R08645)
(2R,3S)-3-Isopropylmalate <=> alpha-Isopropylmalate (R10170)

## Pathways
Valine, leucine and isoleucine biosynthesis (map00290)
C5-Branched dibasic acid metabolism (map00660)
Glucosinolate biosynthesis (map00966)
Metabolic pathways (map01100)
Biosynthesis of secondary metabolites (map01110)
2-Oxocarboxylic acid metabolism (map01210)
Biosynthesis of amino acids (map01230)

## Modules
Leucine biosynthesis, 2-oxoisovalerate => 2-oxoisocaproate (M00432)
Isoleucine biosynthesis, pyruvate => 2-oxobutanoate (M00535)

## Functional classification
Enzymes > 4. Lyases > 4.2  Carbon-oxygen lyases > 4.2.1  Hydro-lyases > 4.2.1.33  3-isopropylmalate dehydratase
Enzymes > 4. Lyases > 4.2  Carbon-oxygen lyases > 4.2.1  Hydro-lyases > 4.2.1.35  (R)-2-methylmalate dehydratase
Enzymes of 2-oxocarboxylic acid metabolism [br01601.html] > 2-Oxoacid chain elongation

Name of this ortholog: 3-isopropylmalate/(R)-2-methylmalate dehydratase large subunit
KEGG ortholog K01703
Symbol: leuC, IPMI-L
EC: 4.2.1.33, 4.2.1.35

## Genes in model organisms
Arabidopsis thaliana (thale cress): IIL1
Escherichia coli K-12 MG1655: leuC
Bacillus subtilis subsp. subtilis 168: leuC
Oryza sativa japonica (Japanese rice): 4328147
Mycobacterium tuberculosis H37Rv: leuC
Pseudomonas aeruginosa PAO1: leuC
Synechocystis sp. PCC 6803: leuC

## Cross-references
COG: COG0065
GO: 0003861

## References
Drevland RM et al. Enzymology and evolution of the pyruvate pathway to 2-oxobutyrate in Methanocaldococcus jannaschii. J Bacteriol 189:4391-400 (2007) doi:10.1128/JB.00166-07
